SEED subsystem: Gentisate degradation

Xylenols and cresols can be degraded via the gentisate pathway.Gentisate 1,2-dioxygenase (GDO; EC 1.13.11.4) is required to consider this pathway as a functional in particular bacteria.he hbzE gene was found to be part of a cluster of nine genes including the putative regulatory gene designated hbzR, which encodes an LysR-type regulator and is divergently transcribed from the other genes of the hbzHIJKLFED cluster.Gentisate 1,2-dioxygenase I (GDO-I) is encoded by xlnE. However, GDO-II was unable to utilize gentisate that is substituted at the carbon-4 position, unlike GDO-I which had broader substrate specificity.The hbzE-encoded GDO-II shared higher sequence identities (53%) with GDOs from Ralstonia sp. U2 and Polaromonas naphthalenivorans CJ2, compared with only 35% identity with the xlnE-encoded GDO-I. The hbzE gene was found to be part of a cluster of nine genes including the putative regulatory gene designated hbzR, which encodes an LysR-type regulator and is divergently transcribed from the other genes of the hbzHIJKLFED cluster.